A compound

## Properties
- Formula: C22H30O6
- Exact mass: 390.2042
- Mol weight: 390.47

## Classification
- Phytochemical compounds > Terpenoids > Triterpenoids (C30) > Dammarenes

This compound is Picrasin D.
KEGG compound C17051

## Cross-references
- CAS: 33204-37-4
- PubChem: 96023529
- ChEBI: 80891
- NIKKAJI: J28.625G
